Regulated entity: AFF3
Type: protein
Organism: Homo sapiens
Identifier: P51826
Protein name: AF4/FMR2 family member 3

Curated causal relations that act on it:
- CTNNB1 (Catenin beta-1) increases the expression of AFF3 by transcriptional regulation (indirect).
  Evidence (PMID 26214578; Homo sapiens): We demonstrate that AFF3 is a new target of Wnt/β-catenin pathway involved in ACC, acting on transcription and RNA splicing.